Organism: Homo sapiens
Source: DisGeNet, disease

Members (5):
- ARHGAP26, CBL, NRAS, PTPN11, SETBP1

Category: Myelomonocytic leukemia